U11/U12 small nuclear ribonucleoprotein 65 kDa protein
KEGG ortholog K13157
Symbol: RNPC3

[Diseases]
* Growth hormone deficiency (H00254)
* Isolated growth hormone deficiency (H02035)
* Combined pituitary hormone deficiency (H02036)

[Functional classification]
* KEGG Orthology (KO) > Brite Hierarchies > Protein families: genetic information processing > Spliceosome
* Spliceosome > Other splicing related proteins > Minor spliceosome components > Minor spliceosome specific factors

[Genes in model organisms]
* Homo sapiens (human): RNPC3
* Mus musculus (house mouse): Rnpc3
* Drosophila melanogaster (fruit fly): CG44249
* Arabidopsis thaliana (thale cress): AT1G09230
* Rattus norvegicus (rat): Rnpc3
* Danio rerio (zebrafish): rnpc3
* Oryza sativa japonica (Japanese rice): 4332713

[References]
* Benecke H et al. The U11/U12 snRNP 65K protein acts as a molecular bridge, binding the U12 snRNA and U11-59K protein. EMBO J 24:3057-69 (2005) doi:10.1038/sj.emboj.7600765
* Pessa HK et al. Minor spliceosome components are predominantly localized in the nucleus. Proc Natl Acad Sci U S A 105:8655-60 (2008) doi:10.1073/pnas.0803646105
